A glycan

[Properties]
* Mass: 1028.8
* Composition: (GlcN)1 (HexNAc)1 (Man)3 (P)2

This glycan is (GlcN)1 (HexNAc)1 (Man)3 (P)2.
KEGG glycan G06465

[Cross-references]
* CCSD
* GlyTouCan: G47457EM
* JCGGDB: JCGG-STR012490
